IQCC (Homo sapiens): relations recorded in Comparative Toxicogenomics Database

IQCC is affected by N(alpha)-methyl-L-tryptophan [PMID 31054353]; aflatoxin B1 [PMID 22100608, 27153756]; atrazine [PMID 22378314]; benzo[a]pyrene [PMID 27901495]; cisplatin [PMID 27594783]; copper(II) sulfate [PMID 19549813]; iron dichloride [PMID 35984750]; leflunomide [PMID 28988120]; methyl methanesulfonate [PMID 23649840]; permethrin [PMID 37047231]; sodium arsenite [PMID 34032870]; sunitinib [PMID 31533062]; urethane [PMID 28818685].